3-(methylthio)acryloyl-CoA hydratase
KEGG reaction R10936

Equation
3-(Methylthio)acryloyl-CoA + 2 H2O <=> Acetaldehyde + Methanethiol + CoA + CO2

Compounds
* H2O (C00001, H2O)
* CoA (C00010, C21H36N7O16P3S)
* CO2 (C00011, CO2)
* Acetaldehyde (C00084, C2H4O)
* Methanethiol (C00409, CH4S)
* 3-(Methylthio)acryloyl-CoA (C20955, C25H40N7O17P3S2)

Substrate-product pairs
* CoA / 3-(Methylthio)acryloyl-CoA (RC00004)
* Acetaldehyde / 3-(Methylthio)acryloyl-CoA (RC03306)
* Methanethiol / 3-(Methylthio)acryloyl-CoA (RC03307)

Pathways
* Sulfur metabolism (map00920)
* Metabolic pathways (map01100)
* Microbial metabolism in diverse environments (map01120)

Modules
* Dimethylsulfoniopropionate (DMSP) degradation, demethylation pathway, DMSP => methanethiol (M00990)

Enzymes
* (methylthio)acryloyl-CoA hydratase (EC 4.2.1.155)

Orthologs
* (methylthio)acryloyl-CoA hydratase (dmdD, K20036)

Comment
* four-step reaction (see R10945+R10946+R10947+R06973)

Cross-references
* RHEA: 45147
